Signaling by R-spondin
Organism: Homo sapiens
Source: CellPhoneDB v5

Ligand -> receptor pairs (+ joins subunits):
- RSPO4 -> LGR5 (ligand-receptor; PMID 24532711)
- RSPO4 -> LGR4 (ligand-receptor; PMID 24532711)
- RSPO4 -> LGR6 (ligand-receptor; PMID 24532711)
- RSPO1 -> LRP6+FZD8 (ligand-receptor)
- RSPO1 -> KREMEN1+LRP6 (ligand-receptor)
- RSPO1 -> LGR5 (ligand-receptor)
- RSPO1 -> LGR4 (ligand-receptor)
- RSPO1 -> LGR6 (ligand-receptor)
- RSPO2 -> LGR5 (ligand-receptor; PMID 24532711)
- RSPO2 -> LGR4 (ligand-receptor; PMID 24532711)
- RSPO2 -> LGR6 (ligand-receptor; PMID 24532711)
- RSPO3 -> LGR5 (ligand-receptor; PMID 24532711)
- RSPO3 -> LGR4 (ligand-receptor; PMID 24532711)
- RSPO3 -> LGR6 (ligand-receptor; PMID 24532711)

Ligand-side genes: RSPO1 (R-spondin-1); RSPO2 (R-spondin-2); RSPO3 (R-spondin-3); RSPO4 (R-spondin-4)
Receptor genes: FZD8 (Frizzled-8); KREMEN1 (Kremen protein 1); LGR4 (Leucine-rich repeat-containing G protein-coupled receptor 4); LGR5 (Leucine-rich repeat-containing G protein-coupled receptor 5); LGR6 (Leucine-rich repeat-containing G protein-coupled receptor 6); LRP6 (Low-density lipoprotein receptor-related protein 6)